rutass (PW124134)

Organism: Homo sapiens
Category: Metabolic

Compounds and other labels in the diagram
Glucosa; Glucosa 1-fosfato; Piruvato; Sucrose

References
PMID 1010